Dexamethasone (part 21 of 23)
Mus musculus, Comparative Toxicogenomics Database, MeSH D003907

- Dexamethasone affects mitotic cell cycle process, in Osteoblasts, Cell Line, Transformed (PMID 39986363)
- [Dexamethasone affects mitotic cell cycle process] which results in decreased mitotic S phase, in Osteoblasts, Cell Line, Transformed (PMID 39986363)
- [Dexamethasone affects mitotic cell cycle process] which results in increased mitotic G1 phase, in Osteoblasts, Cell Line, Transformed (PMID 39986363)
- lanthanide nitrate affects the reaction [[1-Methyl-3-isobutylxanthine co-treated with Dexamethasone co-treated with Insulin] affects mitotic cell cycle process], in 3T3-L1 Cells (PMID 36065135)
- [lanthanide nitrate affects the reaction [[1-Methyl-3-isobutylxanthine co-treated with Dexamethasone co-treated with Insulin] affects mitotic cell cycle process]] which results in increased mitotic S phase, in 3T3-L1 Cells (PMID 36065135)
- protosappanin B inhibits the reaction [[Dexamethasone affects mitotic cell cycle process] which results in decreased mitotic S phase], in Osteoblasts, Cell Line, Transformed (PMID 39986363)
- protosappanin B inhibits the reaction [[Dexamethasone affects mitotic cell cycle process] which results in increased mitotic G1 phase], in Osteoblasts, Cell Line, Transformed (PMID 39986363)
- 14-deoxy-11,12-didehydroandrographolide inhibits the reaction [[1-Methyl-3-isobutylxanthine co-treated with Dexamethasone co-treated with INS1 protein] results in increased mitotic S phase], in 3T3-L1 Cells (PMID 30248417)
- [1-Methyl-3-isobutylxanthine co-treated with Dexamethasone co-treated with INS1 protein] results in increased mitotic S phase, in 3T3-L1 Cells (PMID 30248417)
- Dexamethasone results in increased muscle atrophy, in Muscle Fibers, Skeletal, Cell Line (PMID 31706954)
- GHRL protein modified form inhibits the reaction [Dexamethasone results in increased muscle atrophy], in Muscle Fibers, Skeletal, Cell Line (PMID 31706954)
- Plant Extracts inhibits the reaction [Dexamethasone results in increased muscle atrophy], in Muscle Fibers, Skeletal, Cell Line (PMID 31706954)
- Tea inhibits the reaction [Dexamethasone results in increased muscle atrophy], in Muscle Fibers, Skeletal, Cell Line (PMID 31706954)
- Dexamethasone results in decreased muscle cell differentiation, in Muscle, Skeletal, Cell Line (PMID 22936724)
- IGF1 protein inhibits the reaction [Dexamethasone results in decreased muscle cell differentiation], in Muscle, Skeletal, Cell Line (PMID 22936724)
- Dexamethasone results in decreased myotube cell development, in Myoblasts, Cell Line (PMID 34464682)
- Dexamethasone inhibits the reaction [Albuterol affects myotube differentiation], in Muscle Cells, Cell Line (PMID 36822333)
- Dexamethasone inhibits the reaction [Dihydrotestosterone affects myotube differentiation], in Muscle Cells, Cell Line (PMID 36822333)
- Dexamethasone inhibits the reaction [Formoterol Fumarate affects myotube differentiation], in Muscle Cells, Cell Line (PMID 36822333)
- Dexamethasone results in increased negative regulation of acute inflammatory response, in Urinary Bladder (PMID 22099998)
- Dexamethasone affects negative regulation of cellular response to heat, in Adipose Tissue, Fibroblasts, Cell Line (PMID 14673132)
- Dexamethasone results in increased negative regulation of interleukin-17 production, in T-Lymphocytes (PMID 19997594)
- [1-Methyl-3-isobutylxanthine co-treated with Dexamethasone co-treated with INS1 protein] results in increased negative regulation of mitotic cell cycle, in 3T3-L1 Cells (PMID 30409764)
- Acrylamide affects the reaction [[1-Methyl-3-isobutylxanthine co-treated with Dexamethasone co-treated with INS1 protein] results in increased negative regulation of mitotic cell cycle], in 3T3-L1 Cells (PMID 30409764)
- Dexamethasone results in increased negative regulation of T cell cytokine production, in T-Lymphocytes (PMID 19997594)
- Dexamethasone results in increased negative regulation of transforming growth factor beta receptor signaling pathway, in Knee, Cartilage, Articular (PMID 29329878)
- Dexamethasone results in increased negative regulation of type II interferon production, in T-Lymphocytes (PMID 19997594)
- [Dexamethasone co-treated with SB 239063] inhibits the reaction [[Air Pollutants results in increased abundance of Ozone] promotes the reaction [Ovalbumin results in increased neutrophil extravasation]], in Pulmonary Alveoli (PMID 24188200)
- Dexamethasone inhibits the reaction [[Vehicle Emissions results in increased abundance of Particulate Matter] which affects neutrophil homeostasis], in Lung (PMID 39067743)
- Dexamethasone inhibits the reaction [lipopolysaccharide, Escherichia coli O111 B4 results in increased neutrophil migration], in Lung (PMID 30924981)
- Dexamethasone inhibits the reaction [Lipopolysaccharides results in increased neutrophil migration], in Lung (PMID 31860763)
- Dexamethasone inhibits the reaction [[Ovalbumin co-treated with Particulate Matter] results in increased neutrophil migration], in Lung, Neutrophils (PMID 35335934)
- Dexamethasone inhibits the reaction [Nickel results in decreased nickel cation homeostasis], in Skin (PMID 27452194)
- Dexamethasone inhibits the reaction [[Nickel results in decreased nickel cation homeostasis] which results in increased abundance of Nickel], in Skin (PMID 27452194)
- Dexamethasone inhibits the reaction [lipopolysaccharide, E coli O55-B5 results in increased nitric oxide biosynthetic process], in RAW 264.7 Cells (PMID 23373965)
- Dexamethasone inhibits the reaction [Lipopolysaccharides results in increased nitric oxide biosynthetic process], in Serum (PMID 26271896)
- Dexamethasone inhibits the reaction [Lipopolysaccharides results in increased nitric oxide biosynthetic process], in RAW 264.7 Cells (PMID 22185406)
- Dexamethasone inhibits the reaction [Lipopolysaccharides results in increased nitric oxide biosynthetic process], in Peritoneum, Macrophages (PMID 22185406)
- Mifepristone inhibits the reaction [Dexamethasone inhibits the reaction [lipopolysaccharide, E coli O55-B5 results in increased nitric oxide biosynthetic process]], in RAW 264.7 Cells (PMID 23373965)
- Dexamethasone inhibits the reaction [[Lipopolysaccharides affects nitric oxide metabolic process] which results in increased abundance of Nitric Oxide], in Ascitic Fluid (PMID 37177863)
- Dexamethasone inhibits the reaction [[Lipopolysaccharides affects nitric oxide metabolic process] which results in increased abundance of Nitric Oxide], in Lung (PMID 38901789)
- Dexamethasone inhibits the reaction [[[Vehicle Emissions results in increased abundance of Particulate Matter] which affects nitric oxide metabolic process] which results in increased abundance of Nitric Oxide], in Lung (PMID 39067743)
- Dexamethasone promotes the reaction [[[Lipopolysaccharides co-treated with IL10 protein] affects nitric oxide metabolic process] which results in decreased abundance of Nitric Oxide], in Ascitic Fluid (PMID 37177863)
- Dexamethasone inhibits the reaction [[Lipopolysaccharides results in increased nitrite transport] which results in increased secretion of Nitrites], in Microglia, Cell Line, Transformed (PMID 37777167)
- [Ascorbic Acid co-treated with beta-glycerophosphoric acid co-treated with Dexamethasone co-treated with INS1 protein] results in increased ossification, in Bone Marrow Cells, Cells, Cultured (PMID 25062436)
- [Dexamethasone co-treated with Ascorbic Acid co-treated with beta-glycerophosphoric acid] results in increased ossification, in RAW 264.7 Cells (PMID 38081572)
- [Dexamethasone co-treated with Ascorbic Acid co-treated with beta-glycerophosphoric acid] results in increased ossification, in Skull, Osteoblasts, Cell Line (PMID 38081572)
- Dexamethasone results in decreased ossification, in Osteoblasts, Cell Line (PMID 30878453)
- naringin inhibits the reaction [Dexamethasone results in decreased ossification], in Osteoblasts, Cell Line (PMID 30878453)
- [Ascorbic Acid co-treated with beta-glycerophosphoric acid co-treated with Dexamethasone] results in increased osteoblast differentiation, in Bone and Bones, Cell Line (PMID 30312686)
- [Dexamethasone co-treated with Ascorbic Acid co-treated with beta-glycerophosphoric acid] results in increased osteoblast differentiation, in Mesenchymal Stem Cells, Cells, Cultured (PMID 28921615)
- Dexamethasone results in decreased osteoblast differentiation, in Osteoblasts, Cell Line, Transformed (PMID 39986363)
- Diethylhexyl Phthalate inhibits the reaction [[Dexamethasone co-treated with Ascorbic Acid co-treated with beta-glycerophosphoric acid] results in increased osteoblast differentiation], in Mesenchymal Stem Cells, Cells, Cultured (PMID 28921615)
- mono-(2-ethylhexyl)phthalate inhibits the reaction [[Dexamethasone co-treated with Ascorbic Acid co-treated with beta-glycerophosphoric acid] results in increased osteoblast differentiation], in Mesenchymal Stem Cells, Cells, Cultured (PMID 28921615)
- protosappanin B inhibits the reaction [Dexamethasone results in decreased osteoblast differentiation], in Osteoblasts, Cell Line, Transformed (PMID 39986363)
- [Dexamethasone co-treated with TNFSF11 protein] results in increased osteoclast differentiation, in Bone Marrow, Monocytes, Cells, Cultured (PMID 39393751)
- [[Dexamethasone co-treated with TNFSF11 protein] results in increased osteoclast differentiation] which results in decreased expression of NFE2L2 protein, in Bone Marrow, Monocytes, Cells, Cultured, Intracellular Space (PMID 39393751)
- [[Dexamethasone co-treated with TNFSF11 protein] results in increased osteoclast differentiation] which results in increased abundance of Reactive Oxygen Species, in Bone Marrow, Monocytes, Cells, Cultured, Intracellular Space (PMID 39393751)
- [[Dexamethasone co-treated with TNFSF11 protein] results in increased osteoclast differentiation] which results in increased expression of CTSK mRNA, in Bone Marrow, Monocytes, Cells, Cultured (PMID 39393751)
- [[Dexamethasone co-treated with TNFSF11 protein] results in increased osteoclast differentiation] which results in increased expression of CTSK protein, in Bone Marrow, Monocytes, Cells, Cultured (PMID 39393751)
- [[Dexamethasone co-treated with TNFSF11 protein] results in increased osteoclast differentiation] which results in increased expression of NFATC1 mRNA, in Bone Marrow, Monocytes, Cells, Cultured (PMID 39393751)
- [[Dexamethasone co-treated with TNFSF11 protein] results in increased osteoclast differentiation] which results in increased expression of NFATC1 protein, in Bone Marrow, Monocytes, Cells, Cultured (PMID 39393751)
- Dexamethasone results in decreased osteoclast differentiation, in RAW 264.7 Cells (PMID 30878453)
- naringin inhibits the reaction [Dexamethasone results in decreased osteoclast differentiation], in RAW 264.7 Cells (PMID 30878453)
- Ribostamycin inhibits the reaction [[Dexamethasone co-treated with TNFSF11 protein] results in increased osteoclast differentiation], in Bone Marrow, Monocytes, Cells, Cultured (PMID 39393751)
- Ribostamycin inhibits the reaction [[[Dexamethasone co-treated with TNFSF11 protein] results in increased osteoclast differentiation] which results in increased abundance of Reactive Oxygen Species], in Bone Marrow, Monocytes, Cells, Cultured, Intracellular Space (PMID 39393751)
- Ribostamycin inhibits the reaction [[[Dexamethasone co-treated with TNFSF11 protein] results in increased osteoclast differentiation] which results in increased expression of CTSK mRNA], in Bone Marrow, Monocytes, Cells, Cultured (PMID 39393751)
- Ribostamycin inhibits the reaction [[[Dexamethasone co-treated with TNFSF11 protein] results in increased osteoclast differentiation] which results in increased expression of CTSK protein], in Bone Marrow, Monocytes, Cells, Cultured (PMID 39393751)
- Ribostamycin inhibits the reaction [[[Dexamethasone co-treated with TNFSF11 protein] results in increased osteoclast differentiation] which results in increased expression of NFATC1 mRNA], in Bone Marrow, Monocytes, Cells, Cultured (PMID 39393751)
- Ribostamycin inhibits the reaction [[[Dexamethasone co-treated with TNFSF11 protein] results in increased osteoclast differentiation] which results in increased expression of NFATC1 protein], in Bone Marrow, Monocytes, Cells, Cultured (PMID 39393751)
- toxoflavin analog inhibits the reaction [[Dexamethasone co-treated with TNFSF11 protein] results in increased osteoclast differentiation], in Bone Marrow, Monocytes, Cells, Cultured (PMID 39393751)
- toxoflavin analog inhibits the reaction [[[Dexamethasone co-treated with TNFSF11 protein] results in increased osteoclast differentiation] which results in decreased expression of NFE2L2 protein], in Bone Marrow, Monocytes, Cells, Cultured, Intracellular Space (PMID 39393751)
- toxoflavin analog inhibits the reaction [[[Dexamethasone co-treated with TNFSF11 protein] results in increased osteoclast differentiation] which results in increased abundance of Reactive Oxygen Species], in Bone Marrow, Monocytes, Cells, Cultured, Intracellular Space (PMID 39393751)
- toxoflavin analog inhibits the reaction [[[Dexamethasone co-treated with TNFSF11 protein] results in increased osteoclast differentiation] which results in increased expression of CTSK mRNA], in Bone Marrow, Monocytes, Cells, Cultured (PMID 39393751)
- toxoflavin analog inhibits the reaction [[[Dexamethasone co-treated with TNFSF11 protein] results in increased osteoclast differentiation] which results in increased expression of CTSK protein], in Bone Marrow, Monocytes, Cells, Cultured (PMID 39393751)
- toxoflavin analog inhibits the reaction [[[Dexamethasone co-treated with TNFSF11 protein] results in increased osteoclast differentiation] which results in increased expression of NFATC1 mRNA], in Bone Marrow, Monocytes, Cells, Cultured (PMID 39393751)
- toxoflavin analog promotes the reaction [[[Dexamethasone co-treated with TNFSF11 protein] results in increased osteoclast differentiation] which results in increased expression of NFATC1 protein], in Bone Marrow, Monocytes, Cells, Cultured (PMID 39393751)
- Dexamethasone results in increased oxidative demethylation, in Microsomes, Liver (PMID 22499231)
- [Dexamethasone results in increased oxidative demethylation] which results in decreased methylation of Erythromycin, in Microsomes, Liver (PMID 22499231)
- ANGPTL4 gene mutant form inhibits the reaction [Dexamethasone results in increased palmitic acid biosynthetic process], in Liver (PMID 31053639)
- Dexamethasone results in increased palmitic acid biosynthetic process, in Liver (PMID 31053639)
- Dexamethasone affects placenta development, in Placenta (PMID 25912570)
- Folic Acid inhibits the reaction [Dexamethasone affects placenta development], in Placenta (PMID 25912570)
- 4-(4-fluorophenyl)-2-(4-hydroxyphenyl)-5-(4-pyridyl)imidazole inhibits the reaction [[[Dexamethasone co-treated with beta-glycerophosphoric acid co-treated with Ascorbic Acid] co-treated with fasudil] results in increased positive regulation of alkaline phosphatase activity], in Bone Marrow, Mesenchymal Stem Cells, Cells, Cultured (PMID 31935364)
- [[Dexamethasone co-treated with beta-glycerophosphoric acid co-treated with Ascorbic Acid] co-treated with fasudil] results in increased positive regulation of alkaline phosphatase activity, in Bone Marrow, Mesenchymal Stem Cells, Cells, Cultured (PMID 31935364)
- 2-(4-morpholinyl)-8-phenyl-4H-1-benzopyran-4-one inhibits the reaction [echinacoside inhibits the reaction [Dexamethasone results in increased positive regulation of apoptotic process]], in Osteoblasts, Cell Line (PMID 38336255)
- BCL2 protein inhibits the reaction [Dexamethasone results in increased positive regulation of apoptotic process], in Thymocytes, Tumor Cells, Cultured (PMID 19997594)
- Dexamethasone results in increased positive regulation of apoptotic process, in Thymocytes (PMID 19997594)
- Dexamethasone results in increased positive regulation of apoptotic process, in Neurons, Tumor Cells, Cultured (PMID 19997594)
- Dexamethasone results in increased positive regulation of apoptotic process, in Embryo, Mammalian, Fibroblasts (PMID 19997594)
- Dexamethasone results in increased positive regulation of apoptotic process, in Osteoblasts, Cell Line (PMID 38336255)
- echinacoside inhibits the reaction [Dexamethasone results in increased positive regulation of apoptotic process], in Osteoblasts, Cell Line (PMID 38336255)
- NR3C1 protein affects the reaction [Dexamethasone results in increased positive regulation of apoptotic process], in Thymocytes (PMID 19997594)
- 4-(4-fluorophenyl)-2-(4-hydroxyphenyl)-5-(4-pyridyl)imidazole inhibits the reaction [[[Dexamethasone co-treated with beta-glycerophosphoric acid co-treated with Ascorbic Acid] co-treated with fasudil] results in increased positive regulation of biomineral tissue development], in Bone Marrow, Mesenchymal Stem Cells, Cells, Cultured (PMID 31935364)
- [Ascorbic Acid co-treated with beta-glycerophosphoric acid co-treated with Dexamethasone] results in increased positive regulation of biomineral tissue development, in Embryonic Stem Cells, Cell Line (PMID 28189605)
- [[Ascorbic Acid co-treated with Dexamethasone co-treated with beta-glycerophosphoric acid] results in increased positive regulation of extracellular matrix constituent secretion] which results in increased positive regulation of biomineral tissue development, in Mesenchymal Stem Cells, Cells, Cultured (PMID 26492236)
- [[Ascorbic Acid co-treated with Dexamethasone co-treated with beta-glycerophosphoric acid] results in increased positive regulation of extracellular matrix constituent secretion] which results in increased positive regulation of biomineral tissue development, in Osteoblasts, Cell Line (PMID 26492236)
- [[Dexamethasone co-treated with beta-glycerophosphoric acid co-treated with Ascorbic Acid] co-treated with fasudil] results in increased positive regulation of biomineral tissue development, in Bone Marrow, Mesenchymal Stem Cells, Cells, Cultured (PMID 31935364)
- N-(oxo-5,6-dihydrophenanthridin-2-yl)-N,N-dimethylacetamide hydrochloride inhibits the reaction [[[Ascorbic Acid co-treated with Dexamethasone co-treated with beta-glycerophosphoric acid] results in increased positive regulation of extracellular matrix constituent secretion] which results in increased positive regulation of biomineral tissue development], in Mesenchymal Stem Cells, Cells, Cultured (PMID 26492236)
- N-(oxo-5,6-dihydrophenanthridin-2-yl)-N,N-dimethylacetamide hydrochloride inhibits the reaction [[[Ascorbic Acid co-treated with Dexamethasone co-treated with beta-glycerophosphoric acid] results in increased positive regulation of extracellular matrix constituent secretion] which results in increased positive regulation of biomineral tissue development], in Osteoblasts, Cell Line (PMID 26492236)
- Dexamethasone results in increased positive regulation of blood pressure, in Tail (PMID 30940551)
- diisononyl phthalate promotes the reaction [Dexamethasone results in increased positive regulation of blood pressure], in Tail (PMID 30940551)
- Enalapril inhibits the reaction [Dexamethasone results in increased positive regulation of blood pressure], in Tail (PMID 30940551)
- Enalapril inhibits the reaction [diisononyl phthalate promotes the reaction [Dexamethasone results in increased positive regulation of blood pressure]], in Tail (PMID 30940551)
- [licarin A affects the susceptibility to [INS protein co-treated with 1-Methyl-3-isobutylxanthine co-treated with Dexamethasone]] which results in increased positive regulation of brown fat cell differentiation, in Mesenchymal Stem Cells, Cell Line, Tumor (PMID 29288687)
- PRKAA1 gene mutant form inhibits the reaction [[INS1 protein co-treated with Triiodothyronine co-treated with Dexamethasone co-treated with 1-Methyl-3-isobutylxanthine co-treated with Indomethacin] results in increased positive regulation of brown fat cell differentiation], in Adipose Tissue, White, Stromal Cells, Cells, Cultured (PMID 25761413)
- Dexamethasone promotes the reaction [Gold results in increased positive regulation of cell death], in Osteocytes, Cell Line, Transformed (PMID 19760634)
- Dexamethasone promotes the reaction [Nanotubes, Carbon results in increased positive regulation of cell death], in Osteocytes, Cell Line, Transformed (PMID 19760634)
- Dexamethasone promotes the reaction [Silver results in increased positive regulation of cell death], in Osteocytes, Cell Line, Transformed (PMID 19760634)
- Dexamethasone results in increased positive regulation of cell death, in Embryonic Stem Cells, Cells, Cultured (PMID 25786529)
- Dexamethasone results in increased positive regulation of cell death, in Osteocytes, Cell Line, Transformed (PMID 19760634)
- Gold promotes the reaction [Dexamethasone results in increased positive regulation of cell death], in Osteocytes, Cell Line, Transformed (PMID 19760634)
- Nanotubes, Carbon promotes the reaction [Dexamethasone results in increased positive regulation of cell death], in Osteocytes, Cell Line, Transformed (PMID 19760634)
- Silver promotes the reaction [Dexamethasone results in increased positive regulation of cell death], in Osteocytes, Cell Line, Transformed (PMID 19760634)
- [Dexamethasone co-treated with INS protein co-treated with 1-Methyl-3-isobutylxanthine] results in increased positive regulation of cell fate commitment, in Fibroblasts, Cell Line, Tumor (PMID 30133442)
- [[Dexamethasone co-treated with INS protein co-treated with 1-Methyl-3-isobutylxanthine] results in increased positive regulation of cell fate commitment] which results in increased white fat cell differentiation, in Fibroblasts, Cell Line, Tumor (PMID 30133442)
- [Dexamethasone co-treated with 1-Methyl-3-isobutylxanthine co-treated with INS protein] results in increased positive regulation of cell population proliferation, in 3T3-L1 Cells (PMID 28031460)
- [licarin A affects the susceptibility to [INS protein co-treated with 1-Methyl-3-isobutylxanthine co-treated with Dexamethasone]] which results in increased positive regulation of cell population proliferation, in Mesenchymal Stem Cells, Cell Line, Tumor (PMID 29288687)
- ST6GAL1 protein inhibits the reaction [[Dexamethasone co-treated with 1-Methyl-3-isobutylxanthine co-treated with INS protein] results in increased positive regulation of cell population proliferation], in 3T3-L1 Cells (PMID 28031460)
- Dexamethasone inhibits the reaction [Antigens, Dermatophagoides results in increased positive regulation of cellular extravasation], in Lung, Leukocytes (PMID 31751647)
- 4-(4-fluorophenyl)-2-(4-hydroxyphenyl)-5-(4-pyridyl)imidazole inhibits the reaction [[[Dexamethasone co-treated with beta-glycerophosphoric acid co-treated with Ascorbic Acid] co-treated with fasudil] results in increased positive regulation of collagen biosynthetic process], in Bone Marrow, Mesenchymal Stem Cells, Cells, Cultured (PMID 31935364)
- [[Dexamethasone co-treated with beta-glycerophosphoric acid co-treated with Ascorbic Acid] co-treated with fasudil] results in increased positive regulation of collagen biosynthetic process, in Bone Marrow, Mesenchymal Stem Cells, Cells, Cultured (PMID 31935364)
- [Ascorbic Acid co-treated with Dexamethasone co-treated with beta-glycerophosphoric acid] results in increased positive regulation of extracellular matrix constituent secretion, in Mesenchymal Stem Cells, Cells, Cultured (PMID 26492236)
- [Ascorbic Acid co-treated with Dexamethasone co-treated with beta-glycerophosphoric acid] results in increased positive regulation of extracellular matrix constituent secretion, in Osteoblasts, Cell Line (PMID 26492236)
- N-(oxo-5,6-dihydrophenanthridin-2-yl)-N,N-dimethylacetamide hydrochloride inhibits the reaction [[Ascorbic Acid co-treated with Dexamethasone co-treated with beta-glycerophosphoric acid] results in increased positive regulation of extracellular matrix constituent secretion], in Mesenchymal Stem Cells, Cells, Cultured (PMID 26492236)
- N-(oxo-5,6-dihydrophenanthridin-2-yl)-N,N-dimethylacetamide hydrochloride inhibits the reaction [[Ascorbic Acid co-treated with Dexamethasone co-treated with beta-glycerophosphoric acid] results in increased positive regulation of extracellular matrix constituent secretion], in Osteoblasts, Cell Line (PMID 26492236)
- [1-Methyl-3-isobutylxanthine co-treated with Dexamethasone co-treated with Indomethacin co-treated with INS protein] results in increased positive regulation of fat cell differentiation, in Mesenchymal Stem Cells, Cells, Cultured (PMID 26492236)
- [1-Methyl-3-isobutylxanthine co-treated with Dexamethasone co-treated with INS protein] results in increased positive regulation of fat cell differentiation, in 3T3-L1 Cells (PMID 23917077, 26820058, 30031040)
- [1-Methyl-3-isobutylxanthine co-treated with Dexamethasone co-treated with INS protein] results in increased positive regulation of fat cell differentiation, in Adipocytes, Cells, Cultured (PMID 27145005)
- [1-Methyl-3-isobutylxanthine co-treated with INS protein co-treated with Dexamethasone] results in increased positive regulation of fat cell differentiation, in Mesenchymal Stem Cells, Cell Line, Tumor (PMID 28527915)
- 2,2',4,4',5-brominated diphenyl ether promotes the reaction [[Dexamethasone co-treated with 1-Methyl-3-isobutylxanthine co-treated with INS protein] results in increased positive regulation of fat cell differentiation], in 3T3-L1 Cells (PMID 30903904)
- 4-(3-(2-propyl-3-hydroxy-4-acetyl)phenoxy)propyloxyphenoxy acetic acid promotes the reaction [[Dexamethasone co-treated with INS protein co-treated with 1-Methyl-3-isobutylxanthine] results in increased positive regulation of fat cell differentiation], in 3T3-L1 Cells (PMID 15273253)
- 4-nonylphenol promotes the reaction [bisphenol A promotes the reaction [[INS protein co-treated with 1-Methyl-3-isobutylxanthine co-treated with Dexamethasone] results in increased positive regulation of fat cell differentiation]], in 3T3-L1 Cells (PMID 26944108)
- bisphenol A promotes the reaction [[1-Methyl-3-isobutylxanthine co-treated with Dexamethasone co-treated with INS protein] results in increased positive regulation of fat cell differentiation], in Adipocytes, Cells, Cultured (PMID 27145005)
- bisphenol A promotes the reaction [[INS protein co-treated with 1-Methyl-3-isobutylxanthine co-treated with Dexamethasone] results in increased positive regulation of fat cell differentiation], in 3T3-L1 Cells (PMID 26944108)
- butylbenzyl phthalate promotes the reaction [[INS protein co-treated with Dexamethasone co-treated with 1-Methyl-3-isobutylxanthine] results in increased positive regulation of fat cell differentiation], in 3T3-L1 Cells (PMID 28595985)
- butylparaben promotes the reaction [[1-Methyl-3-isobutylxanthine co-treated with INS protein co-treated with Dexamethasone] results in increased positive regulation of fat cell differentiation], in Mesenchymal Stem Cells, Cell Line, Tumor (PMID 28527915)
- Curcumin inhibits the reaction [butylbenzyl phthalate promotes the reaction [[INS protein co-treated with Dexamethasone co-treated with 1-Methyl-3-isobutylxanthine] results in increased positive regulation of fat cell differentiation]], in 3T3-L1 Cells (PMID 28595985)
- Curcumin inhibits the reaction [[INS protein co-treated with Dexamethasone co-treated with 1-Methyl-3-isobutylxanthine] results in increased positive regulation of fat cell differentiation], in 3T3-L1 Cells (PMID 28595985)
- [Dexamethasone co-treated with 1-Methyl-3-isobutylxanthine co-treated with INS protein co-treated with GW 1929] results in increased positive regulation of fat cell differentiation, in Mesenchymal Stem Cells, Cell Line, Tumor (PMID 30577593)
- [Dexamethasone co-treated with 1-Methyl-3-isobutylxanthine co-treated with INS protein co-treated with Indomethacin co-treated with Rosiglitazone co-treated with Triiodothyronine] results in increased positive regulation of fat cell differentiation, in 3T3-L1 Cells (PMID 27605626)
- [Dexamethasone co-treated with 1-Methyl-3-isobutylxanthine co-treated with INS protein] results in increased positive regulation of fat cell differentiation, in 3T3-L1 Cells (PMID 25851902, 26408789, 27273607)
- [Dexamethasone co-treated with 1-Methyl-3-isobutylxanthine co-treated with INS protein] results in increased positive regulation of fat cell differentiation, in Induced Pluripotent Stem Cells, Cell Line, Tumor (PMID 28285642)
- [Dexamethasone co-treated with 1-Methyl-3-isobutylxanthine co-treated with INS protein] results in increased positive regulation of fat cell differentiation, in Adipocytes, Multipotent Stem Cells, Cell Line (PMID 28285642)
- [Dexamethasone co-treated with 1-Methyl-3-isobutylxanthine co-treated with INS protein] results in increased positive regulation of fat cell differentiation, in 3T3-L1 Cells, Fibroblasts (PMID 32044341)
- [Dexamethasone co-treated with Indomethacin co-treated with INS protein co-treated with 1-Methyl-3-isobutylxanthine] results in increased positive regulation of fat cell differentiation, in Bone Marrow, Mesenchymal Stem Cells (PMID 26824325)
- [Dexamethasone co-treated with INS protein co-treated with 1-Methyl-3-isobutylxanthine] results in increased positive regulation of fat cell differentiation, in 3T3-L1 Cells (PMID 10777552, 17290005, 25617244)
